Curated chemical-gene interactions, Comparative Toxicogenomics Database
Organism: Homo sapiens

The compound results in decreased activity of protein:
- PIK3CB (PMID 11931710)

Compound: disodium quercetin-7,4'-disulfate (MeSH C437392)
